Organism: Homo sapiens
Source: CORUM
Cell line: HEK293T cells
Purification: coimmunoprecipitation
Reference: PMID 25557784

Subunits (2):
- DCDC2 (doublecortin domain containing 2): Doublecortin domain-containing protein 2
- MAPK8IP1 (mitogen-activated protein kinase 8 interacting protein 1): C-Jun-amino-terminal kinase-interacting protein 1

Complex: DCDC2-MAPK8IP1 complex
Synonyms: DCDC2-JIP1 complex
Functions: JNK cascade; cilium assembly
